unm_tm96 (ZFIN:ZDB-GENE-070117-627)
GO-CAM causal activity model. Organism: Danio rerio.

Annotated activities:
- ZDB-GENE-070117-627 acts causally upstream of or within regulation of heart contraction [PMID 9007249]